A KEGG ortholog group

## Pathways
- Two-component system (map02020)

## Functional classification
- KEGG Orthology (KO) > Brite Hierarchies > Protein families: signaling and cellular processes > Two-component system
- Two-component system > CitB family > DctS-DctR (C4-dicarboxylate transport)

Name of this ortholog: two-component system, CitB family, response regulator DctR
KEGG ortholog K11692
Symbol: dctR

## Genes in model organisms
- Bacillus subtilis subsp. subtilis 168: dctR

## Cross-references
- COG: COG4565
- GO: 0000156

## References
- Asai K et al. Regulation of the transport system for C4-dicarboxylic acids in Bacillus subtilis. Microbiology 146 ( Pt 2):263-71 (2000) PMID:10708364 [Bacillus]
